Organism: Homo sapiens
EC: 2.7.11.34
Location: Nucleus; Cytoplasm
General function: Involved in protein kinase activity
Specific function: Activated during M phase. Required for chromosome segregation at metaphase-anaphase transition and therefore for mitotic progression. Inhibition of activity results in apoptosis. Phosphorylates KIF11 to promote mitotic spindle formation
Domains: Pkinase (PF00069)

Associated metabolites
Magnesium; Adenosine triphosphate; ADP

Gene Ontology
Function: catalytic activity; protein serine/threonine kinase activity; protein kinase activity; atp binding; adenyl nucleotide binding; binding; transferase activity; transferase activity, transferring phosphorus-containing groups; kinase activity; nucleoside binding; purine nucleoside binding; adenyl ribonucleotide binding
Process: phosphorus metabolic process; phosphate metabolic process; phosphorylation; cellular metabolic process; protein amino acid phosphorylation; metabolic process

References
PMID 14702039, PMID 15489334, PMID 19690332, PMID 19369195, PMID 15164053, PMID 10702691, PMID 12054534, PMID 14563848, PMID 19001501

Protein: Serine/threonine-protein kinase Nek6 (gene NEK6, UniProt Q9HC98, HMDBP01264, locus 9q33.3-q34.11); also called Never in mitosis A-related kinase 6, NimA-related protein kinase 6, Protein kinase SID6-1512